Tetrahydrobiopterin metabolism in Homo sapiens
Subsystem of Recon3D flux-consistent model, a genome-scale metabolic model of Homo sapiens, version 3.01. It holds 18 reactions and 13 genes.

1. Tetrahydrobiopterin-4A-Carbinolamine Dehydratase, EC 4.2.1.96
   4A-Hydroxytetrahydrobiopterin => Water + 6,7-Dihydrobiopterin  (cytosol)
   Genes: PCBD1 or PCBD1
   Evidence: PMID 10727395
   Note: SAB  based on PMID 10727395

2. 6, 7-Dihydropteridine Reduction, EC 3.5.2.3
   5-Methyltetrahydrofolate + 6,7-Dihydrobiopterin => Proton + 5,6,7,8-Tetrahydrobiopterin + 5,10-Methylenetetrahydrofolate  (cytosol)
   Evidence: PMID 3735413

3. L-Phenylalanine, Tetrahydrobiopterin:Oxygen Oxidoreductase (4-Hydroxylating) Phenylalanine, Tyrosine And Tryptophan Biosynthesis, EC 1.14.16.1
   Oxygen + 5,6,7,8-Tetrahydrobiopterin + L-Phenylalanine => Water + 6,7-Dihydrobiopterin + L-Tyrosine  (cytosol)
   Genes: PAH
   Evidence: PMID 3298976, 4074362

4. 6, 7-Dihydropteridine Reductase, EC 1.5.1.34
   Proton + Nicotinamide Adenine Dinucleotide - Reduced + 6,7-Dihydrobiopterin => Nicotinamide Adenine Dinucleotide + 5,6,7,8-Tetrahydrobiopterin  (cytosol)
   Genes: QDPR
   Evidence: PMID 10727395

5. L-Tryptophan, Tetrahydrobiopterin:Oxygen Oxidoreductase (5-Hydroxylating), EC 1.14.16.4
   Oxygen + 5,6,7,8-Tetrahydrobiopterin + L-Tryptophan => Water + 5-Hydroxy-L-Tryptophan + 6,7-Dihydrobiopterin  (cytosol)
   Genes: TPH1 or TPH2

6. NADPH:6, 7-Dihydropteridine Oxidoreductase Ec:1.5.1.34
   Proton + Nicotinamide Adenine Dinucleotide Phosphate - Reduced + 6,7-Dihydrobiopterin => Nicotinamide Adenine Dinucleotide Phosphate + 5,6,7,8-Tetrahydrobiopterin  (cytosol)
   Genes: QDPR
   Evidence: PMID 7317032

7. 4A-Hydroxytetrahydrobiopterin Dehydratase, EC 4.2.1.96
   4A-Hydroxytetrahydrobiopterin <=> Water + Quinonoid Dihydrobiopterin  (cytosol)
   Evidence: PMID 10727395, 1355046, 1988938

8. RE2660, EC 3.2.1.31
   O2-4A-Cyclic-Tetrahydrobiopterin <=> Quinonoid Dihydrobiopterin  (cytosol)
   Evidence: PMID 9647871

9. 4A-Hydroxytetrahydrobiopterin Dehydratase, EC 4.2.1.96
   4A-Hydroxytetrahydrobiopterin <=> Water + Quinonoid Dihydrobiopterin  (nucleus)
   Genes: PCBD1 or PCBD2
   Evidence: PMID 10727395, 1355046, 1988938

10. 4A-Hydroxytetrahydrobiopterin Dehydratase, EC 4.2.1.96
   O2-4A-Cyclic-Tetrahydrobiopterin <=> Quinonoid Dihydrobiopterin  (nucleus)
   Genes: PCBD1 or PCBD2
   Evidence: PMID 8921004

11. 4A-Hydroxytetrahydrobiopterin Dehydratase, EC 4.2.1.96
   4A-Hydroxytetrahydrobiopterin <=> Water + O2-4A-Cyclic-Tetrahydrobiopterin  (cytosol)
   Evidence: PMID 10727395, 8921004

12. 4A-Hydroxytetrahydrobiopterin Dehydratase, EC 4.2.1.96
   4A-Hydroxytetrahydrobiopterin <=> Water + O2-4A-Cyclic-Tetrahydrobiopterin  (nucleus)
   Genes: PCBD1 or PCBD2
   Evidence: PMID 10727395, 8921004

13. GTP Cyclohydrolase I, EC 3.5.4.16
   Water + Guanosine-5'-Triphosphate => Proton + Formate + 7,8-Dihydroneopterin 3-Triphosphate  (cytosol)
   Genes: GCH1
   Evidence: PMID 10727395
   Note: The reaction involves hydrolysis of two C-N bonds and isomerization of the pentose unit; the recyclization may be non-enzymic

14. 6-Pyruvoyltetrahydropterin Synthase, EC 4.2.3.12
   7,8-Dihydroneopterin 3-Triphosphate => Triphosphate + 6-Pyruvoyl-5,6,7,8-Tetrahydropterin  (cytosol)
   Genes: PTS
   Evidence: PMID 10727395
   Note: Formery EC 4.6.1.10; New EC 4.2.3.12 catalyses triphosphate elimination and an intramolecular redox reaction in the presence of Mg2+. It has been identified in human liver. The product is 6-pyruvoyltetrahydrobiopterin

15. Sepiapterin Reductase, EC 1.1.1.153
   2 Proton + 2 Nicotinamide Adenine Dinucleotide Phosphate - Reduced + 6-Pyruvoyl-5,6,7,8-Tetrahydropterin => 2 Nicotinamide Adenine Dinucleotide Phosphate + 5,6,7,8-Tetrahydrobiopterin  (cytosol)
   Genes: SPR
   Evidence: PMID 10727395

16. 6-Lactoyl-5, 6, 7, 8-Tetrahydropterin:NADP+ 2-Oxidoreductase, EC 1.1.1.220
   Proton + Nicotinamide Adenine Dinucleotide Phosphate - Reduced + 6-Pyruvoyl-5,6,7,8-Tetrahydropterin => Nicotinamide Adenine Dinucleotide Phosphate + 6-Lactoyl-5,6,7,8-Tetrahydropterin  (cytosol)
   Genes: SPR
   Evidence: PMID 1883349, 2511841

17. Tetrahydrobiopterin:NADP+ Oxidoreductase, EC 1.1.1.153
   Proton + Nicotinamide Adenine Dinucleotide Phosphate - Reduced + 6-Lactoyl-5,6,7,8-Tetrahydropterin => Nicotinamide Adenine Dinucleotide Phosphate + 5,6,7,8-Tetrahydrobiopterin  (cytosol)
   Genes: SPR
   Evidence: PMID 1883349

18. 2-Amino-4-Hydroxy-6- (Erythro-1, 2, 3-Trihydroxypropyl) Dihydropteridine Triphosphate Phosphohydrolase (Alkaline Optimum), EC 3.1.3.1
   3 Water + 7,8-Dihydroneopterin 3-Triphosphate => 2 Proton + 3 Orthophosphate + Dihydroneopterin  (cytosol)
   Genes: ALPL or ALPP or ALPG or ALPI
   Evidence: PMID 1730777

Genes: PTS, SPR, PCBD1, PAH, TPH1, TPH2, PCBD2, QDPR, GCH1, ALPL, ALPP, ALPG, ALPI